Reaction: an O-(5'-adenylyl)-L-serine/L-threonine-[protein] (MNXM1134690) + diphosphate (MNXM11) = a [protein]-(L-serine/L-threonine) (MNXM147004) + ATP (MNXM3)
Mass and charge balanced.
Compounds:
- an O-(5'-adenylyl)-L-serine/L-threonine-[protein] (MNXM1134690; metacycM:Protein-Ser-or-Thr-adenylate), C13H15N6O8P*3, charge -1, SMILES [*]N[C@H](C([*])=O)C([*])OP(=O)([O-])OC[C@H]1O[C@@H](N2C=NC3=C(N)N=CN=C32)[C@H](O)[C@@H]1O
- diphosphate (MNXM11; chebi:33019), HO7P2, charge -3, SMILES [H]OP(=O)([O-])OP(=O)([O-])[O-]
- a [protein]-(L-serine/L-threonine) (MNXM147004; metacycM:Protein-L-serine-or-L-threonine), C3H4NO2*3, charge 0, SMILES [*]N[C@H](C([*])=O)C([*])O
- ATP (MNXM3; chebi:30616), C10H12N5O13P3, charge -4, SMILES NC1=NC=NC2=C1N=CN2[C@@H]1O[C@H](COP(=O)([O-])OP(=O)([O-])OP(=O)([O-])[O-])[C@@H](O)[C@H]1O

The same reaction in each source database:
- MetaCyc: a [protein]-(L-serine/L-threonine) + ATP => an O-(5'-adenylyl)-L-serine/L-threonine-[protein] + diphosphate

Names: protein adenylyltransferase
EC numbers: 2.7.7.108 (protein adenylyltransferase)
Source identifiers: MetaCyc RXN0-7371
MetaNetX MNXR193927
